BCLAF1: pathway-derived functional interactions
Reactome functional interaction network. Organism: Homo sapiens.

- BCLAF1 acts on [expression control] ATF4, BHLHE40, CBX5, CEACAM5, CEACAM6, CHD2, DARS1, DEAF1, DGCR8, EGR1, FANCA, GATA3, GRHL3, H3-3A, HIRA, HNRNPA1, INO80B, IRF2, IRF4, MAPK1, MCL1, MDC1, MSH5, MUS81, PARP16, PHB2, PRAME, PTMA, TAF12, THAP7, TRAF1, ZFP36L1, ZMPSTE24.
- BCLAF1 is acted on by [expression control] BATF, CTCF, GTF2B, MEF2A, POU2F2, RAD21, RFX5, SMC3, SPI1, TAF1, TCF12, USF1, USF2, YY1, ZNF143.